Response of green leaf volatile (GLV) biosynthesis in MeJA-primed fresh tea leaves
Integrated proteomic and metabolomic analyses reveal the importance of aroma precursor accumulation and storage in methyl jasmonate-primed tea leaves. Jiang Shi, et al. Hortic Res. 2021;8:95. PMC8087812, F2

α-Linolenic acids serve as precursors for a variety of fatty acid-derived volatile organic compounds, also known as green leaf volatiles (GLVs). This precursor enters the lipoxygenase (LOX) pathway by oxidation, yielding 9-hydroperoxy and 13-hydroperoxy intermediates that are further converted to volatiles by hydroperoxide lyases and alcohol dehydrogenases. Differentially expressed enzymes and metabolites (volatiles shown in red letters; nonvolatiles shown in blue letters) were integrated into the pathway-based maps. Jasmonic acid metabolites are also displayed. Abbreviations are shown on the upper right of this figure. Red represents an increase, and green represents a decrease. Dashed arrows indicate unverified steps and include several steps in the pathway. Detailed fold changes are shown in Supplementary Tables , , and . LOX lipoxygenase, AOC allene oxide cyclase, JOM jasmonate O-methyltransferase, ADH alcohol dehydrogenase, HPL hydroperoxide lyase, UGT UDP-glycosyltransferase, OPR 12-oxophytodienoic acid reductase, ALDH2 aldehyde dehydrogenase, HPL hydroperoxide lyase, MFP2 enoyl-CoA hydratase, ACAA1 acetyl-CoA acyltransferase 1, AOS allene oxide synthase, OPCL1 OPC-8:0 CoA ligase 1, MS monosaccharide, DS disaccharide, g-9,10-DiHODE (+/-)-9,10-dihydroxy-6Z,12Z-octadecadienoic acid, (+)-7-iso-JA-L-Ile (+)-7-iso-jasmonic acid-L-isoleucine

Text mining of the figure suggests these Homo sapiens genes: LOX, ALDH2, HLA-DRB1
